Target: UGT2B7
Organism: Homo sapiens
Identifier: P16662
Protein name: UDP-glucuronosyltransferase 2B7

Regulation collected from pathway and interaction resources:
- SRC (Proto-oncogene tyrosine-protein kinase Src) activates UGT2B7 [PhosphoSite, SIGNOR, iPTMnet; PMID 19289110, 21056984]
- NFE2L2 (Nuclear factor erythroid 2-related factor 2) acts on UGT2B7 [NRF2ome; PMID 18622263]
- HNF1A (Hepatocyte nuclear factor 1-alpha) induces transcription of UGT2B7 [DoRothEA-A, ExTRI, HOCOMOCO, HTRI, HTRIdb, NTNU.Curated, TFactS, TRRUST, DoRothEA confidence A; PMID 10779377, 16788384, 9052741]
- HNF4A (Hepatocyte nuclear factor 4-alpha) induces transcription of UGT2B7 [ARACNe-GTEx, ExTRI, PAZAR, TRRUST, DoRothEA confidence A; PMID 19541828, 21415305]
- AR (Androgen receptor) regulates transcription of UGT2B7 [HTRIdb; PMID 20610535]
- CDX2 (Homeobox protein CDX-2) induces transcription of UGT2B7 [ExTRI, GEREDB, NTNU.Curated, PAZAR; PMID 16788384]
- CEBPA (CCAAT/enhancer-binding protein alpha) induces transcription of UGT2B7 [ExTRI, NTNU.Curated, PAZAR, DoRothEA confidence D; PMID 9614204]
- E2F4 (Transcription factor E2F4) regulates transcription of UGT2B7 [HTRIdb; PMID 17531812]
- NFE2L2 (Nuclear factor erythroid 2-related factor 2) induces transcription of UGT2B7 [TRRUST, DoRothEA confidence D; PMID 18622263]
- POU2F1 (POU domain, class 2, transcription factor 1) induces transcription of UGT2B7 [DoRothEA-A, ExTRI, HTRI, HTRIdb, NTNU.Curated, RegNetwork, TFactS, TRED, TRRUST, DoRothEA confidence A; PMID 10779377]
- hsa-miR-485-5p targets the mRNA of UGT2B7 [miRTarBase; PMID 31554697]
- Phosphorylation at Tyr438 by SRC [PhosphoSite, SIGNOR; PMID 19289110]
- Binding partners, no direction known: CYP3A4 [BioGRID, HINT, HPRD, Lit-BM-17; PMID 19158361, 15611481, 24366439, 15486048]

Intercellular roles and location: intracellular, transmembrane, transmembrane predicted